Sptbn1 (MGI:MGI:98388)
Organism: Mus musculus
Type: Gene Ontology causal activity model

Annotated activities:
- Sptbn1 acts causally upstream of or within regulation of SMAD protein signal transduction [direct assay: PMID 12543979]
- Sptbn1 has protein binding; input Smad3 [physical interaction: PMID 12543979]
- Sptbn1 has protein binding; input Ank2 [physical interaction: PMID 15262991]
- Sptbn1 has protein binding; input Smad4 [physical interaction: PMID 12543979]
Other statements:
- Sptbn1 (located in cortical cytoskeleton (part of erythrocyte)) [direct assay: PMID 18723693]
- Sptbn1 (located in cuticular plate (part of cochlear outer hair cell)) [direct assay: PMID 18796539]
- Sptbn1 (located in membrane (part of erythrocyte)) [direct assay: PMID 18723693]
- Sptbn1 (located in nucleus) [direct assay: PMID 12543979]
- Sptbn1 (located in plasma membrane) [direct assay: PMID 12543979]
- Sptbn1 (located in postsynaptic density) [direct assay: PMID 17114649]